# LAMTOR
Type: complex
Organism: Homo sapiens
Identifier: SIGNOR-C26
Members: LAMTOR5, LAMTOR4, LAMTOR1, LAMTOR3, LAMTOR2

Targets:
LAMTOR (complex) up-regulates the activity of RAGAC (complex) by relocalization; target in mTORC1. PMID 20381137